Organism: Homo sapiens

Steps in order:

Step 1: Phosphorylation
Equation: MEK => MEK_p {phosphorylated}
Compartment: cytosol
Catalyst: RAF1
Where:
  MEK: family of Homo sapiens MAP2K2, MAP2K1; Caenorhabditis elegans mek-2; Drosophila melanogaster Dsor1
  MEK_p: family of Homo sapiens MAP2K2, MAP2K1; Caenorhabditis elegans mek-2; Drosophila melanogaster Dsor1
  RAF1: any of RAF1
Evidence (PubMed): 10446041, 15179030
Followed by: step 2

Step 2: Phosphorylation
Equation: ERK1/2 => ERK1/2_p {phosphorylated}
Compartment: cytosol
Catalyst: MEK_p {phosphorylated}
Where:
  ERK1/2: family of Homo sapiens MAPK3, MAPK1; Caenorhabditis elegans mpk-1; Drosophila melanogaster rl
  ERK1/2_p: family of Homo sapiens MAPK3, MAPK1; Caenorhabditis elegans mpk-1; Drosophila melanogaster rl
Evidence (PubMed): 10446041, 15179030
Followed by: step 3

Step 3: Translocation
Equation: ERK1/2_p {phosphorylated} [cytosol] => ERK1/2_p {phosphorylated} [nucleus]
Evidence (PubMed): 10446041, 15179030

Members (5): MAP2K1, MAP2K2, MAPK1, MAPK3, RAF1
Caenorhabditis elegans genes: mek-2, mpk-1
Drosophila melanogaster genes: Dsor1, rl

These steps make up the pathway: ERK cascade ( Integrin signaling pathway )
INOH (Pathway Commons 12) P137

Evidence (PubMed): 15179030, 10446041